The Na+ Channel Auxiliary Subunit β1-β4 (SCA-β) Family (TC 8.A.17)

Transporter Classification Database family. Class 8: Accessory Factors Involved in Transport; subclass 8.A: Auxiliary transport proteins.

The SCA-β family of Na+ channel auxiliary subunits consists of vertebrate glycoproteins. The principal subunit (α) is the voltage-gated Na+ channel (TC #1.A.1.10). The two auxiliary β-subunits probably possess 2 TMSs with the N- and C-termini in the cytoplasm and the extracellular loops between TMSs 1 and 2 bearing glycosylation sites (Gurnett and Campbell 1996). The β1 and β3 subunits modulate the channel-gating kinetics of voltage-sensitive sodium channels. VGSCs are heterotrimeric complexes consisting of a single pore-forming α-subunit joined by two β-subunits; a noncovalently linked beta1 or beta3 and a covalently linked beta2 or beta4 subunit (Hull and Isom 2017). VGSC β-subunits confer unique gating mechanisms, regulate cellular excitability, affect brain development, confer distinct channel pharmacology, and have functions that are independent of the α-subunits. The vast array of functions of these proteins stems from their special station in the channelome: being the only known constituents that are cell adhesion and intra/extracellular signaling molecules in addition to being part of channel complexes (Hull and Isom 2018).

β-subunits possess extracellular immunoglobulin-like domains with similarity to the neural cell adhesion molecule (N-CAM). Coexpression of β2 with the Na+ channel α-subunit increases functional expression, so the former may play a role in biogenesis. It also modulates gating and increases capacitance (Isom et al. 1995). Unlike other auxiliary subunits for ion channels, the sodium channel β2- and β4-subunits associate with the α-subunit via a disulfide bond. The structure of β2 can be heavily impacted by the presence of reducing agents. Therefore, it is possible that β2 and β4 form a stable and permanent complex with the pore-forming subunit (Yu et al. 2003). The beta4 cis dimer contributes to the trans homophilic interaction of beta4 in cell-cell adhesion, and may exhibit increased association with the alpha subunit (Shimizu et al. 2017). Thus, the cis dimerization of beta4 probably affects the alpha-beta4 complex formation.

Sialic acid linked to β1 or β2 alters channel gating in Na+ channel 1.5 (Nav1.5) by causing a hyperpolarizing shift in voltage-dependent gating (Johnson and Bennett, 2006). By contrast, sialic acid-free β2 caused a depolarizing shift in Nav1.2. β2 modulates Na channel gating through multiple mechanisms, and β-subunits modulate multiple isoforms of related voltage-gated potassium channels as well as sodium channels. The gene family for these single TMS immunoglobulin beta-fold proteins includes cell adhesion proteins and myelin-related proteins - where inherited mutations result in a myriad of electrical signaling disorders (Molinarolo et al. 2018). Structural analyses suggest that the TMSs are key to subunit interactions.